MNXR188680: pyruvate synthase

Reaction: acetyl-CoA + CO2 + 2 Ferredoxin (reduced) 2[4Fe-4S] = pyruvate + CoA + 2 Ferredoxin (oxidized) 2[4Fe-4S]
Not balanced or not checked.
Compounds:
- acetyl-CoA (MNXM1104266; chebi:57288), C23H34N7O17P3S, charge -4, SMILES CC(=O)SCCNC(=O)CCNC(=O)[C@H](O)C(C)(C)COP(=O)([O-])OP(=O)([O-])OC[C@H]1O[C@@H](N2C=NC3=C2N=CN=C3N)[C@H](O)[C@@H]1OP(=O)([O-])[O-]
- CO2 (MNXM13; chebi:16526), CO2, charge 0, SMILES O=C=O
- Ferredoxin (reduced) 2[4Fe-4S] (MNXM96998; biggM:fdred)
- pyruvate (MNXM23; chebi:15361), C3H3O3, charge -1, SMILES CC(=O)C(=O)[O-]
- CoA (MNXM727276; chebi:57287), C21H32N7O16P3S, charge -4, SMILES CC(C)(COP(=O)([O-])OP(=O)([O-])OC[C@H]1O[C@@H](N2C=NC3=C2N=CN=C3N)[C@H](O)[C@@H]1OP(=O)([O-])[O-])[C@@H](O)C(=O)NCCC(=O)NCCS
- Ferredoxin (oxidized) 2[4Fe-4S] (MNXM96997; biggM:fdox)

The same reaction in each source database:
- BiGG POR2: Acetyl-CoA + CO2 CO2 + H+ + 2 Ferredoxin (reduced) 2[4Fe-4S] = Coenzyme A + Pyruvate + 2 Ferredoxin (oxidized) 2[4Fe-4S]
- ModelSEED rxn10588 (pyruvate synthase; POR2): CoA + Pyruvate + 2 ferredoxin (oxidized) 2[4Fe-4S] = CO2 + Acetyl-CoA + H+ + 2 ferredoxin (reduced) 2[4Fe-4S]
